Left side:
- a (3R)-hydroxyacyl-[ACP]: GENERIC:9945; reactive part (3R)-hydroxyacyl-pantetheine-4-phosphorylserine residue (CHEBI:78827)
- glycine [glycine zwitterion]: CHEBI:57305; formula C2H5NO2, charge 0; SMILES [NH3+]CC(=O)[O-]
Right side:
- a lyso-glycine lipid [N2-[(3R)-3-hydroxyacyl]-glycinate]: CHEBI:231742; formula C5H7NO4R, charge -1; SMILES [1*][C@@H](O)CC(=O)NCC(=O)[O-]
- holo-[ACP]: GENERIC:9685; reactive part O-(pantetheine-4'-phosphoryl)-L-serine residue (CHEBI:64479)
- H(+) [hydron]: CHEBI:15378; formula H, charge 1; SMILES [H+]
Reaction SMILES (left to right): *N[C@@H](COP(=O)([O-])OCC(C)(C)[C@@H](O)C(=O)NCCC(=O)NCCSC(=O)C[C@@H](*)O)C(*)=O.[NH3+]CC(=O)[O-]>>[1*][C@@H](O)CC(=O)NCC(=O)[O-].*N[C@@H](COP(=O)([O-])OCC(C)(C)[C@@H](O)C(=O)NCCC(=O)NCCS)C(*)=O.[H+]
Status: approved, chemically balanced.

Enzymes curated in Swiss-Prot (2 proteins, 2 organisms):
- Bacteroides thetaiotaomicron (strain ATCC 29148 / DSM 2079 / JCM 5827 / CCUG 10774 / NCTC 10582 / VPI-5482 / E50): glsB, Glycine N(alpha)-acyltransferase (Q8A247; physiological direction left-to-right; curator inference; PMID:30367006)
- Phocaeicola vulgatus (strain ATCC 8482 / DSM 1447 / JCM 5826 / CCUG 4940 / NBRC 14291 / NCTC 11154) (Bacteroides vulgatus): glsB, Glycine N(alpha)-acyltransferase (A6L081; physiological direction left-to-right; curator inference; PMID:29038461, PMID:30367006)

Literature: PMID:30367006

These participants make up RHEA:80947: a (3R)-hydroxyacyl-[ACP] + glycine = a lyso-glycine lipid + holo-[ACP] + H(+)
General form of 1 reaction(s):
- (3R)-hydroxyhexadecanoyl-[ACP] + glycine = N-[(3R)-3-hydroxyhexadecanoyl]-glycine + holo-[ACP] + H(+) (RHEA:80955)
